Kinetic measurements of one enzymatic reaction
Rattus norvegicus: trypsin (EC 3.4.21.4), Prss2 (P00763). Source: Activating a zymogen without proteolytic processing: mutation of Lys15 and Asn194 activates trypsinogen (PMID 9819212).
  - forward direction; kcat/Km(Benzyloxycarbonyl-Arg-thiobenzyl ester) 1.6 ± 0.4 M^-1 s^-1, Km(Benzyloxycarbonyl-Arg-thiobenzyl ester) 0.008 M, kcat 0.1 s^-1, concentration(Benzyloxycarbonyl-Arg-thiobenzyl ester) 3e-05 to 0.0015 M

Reaction: H2O + Benzyloxycarbonyl-Arg-thiobenzyl ester <-> Benzylthiol + Benzyloxycarbonyl-Arg (SABIO-RK)